EC 1.1.1.186: dTDP-galactose 6-dehydrogenase

Other names: thymidine-diphosphate-galactose dehydrogenase
Class: Oxidoreductases (EC 1.-.-.-) > Acting on the CH-OH group of donors (EC 1.1.-.-) > With NAD(+) or NADP(+) as acceptor (EC 1.1.1.-)
Reaction catalysed:
- dTDP-D-galactose + 2 NADP(+) + H2O = dTDP-D-galacturonate + 2 NADPH + 3 H(+)
Rhea reactions: dTDP-D-galactose + 2 NADP(+) + H2O = dTDP-D-galacturonate + 2 NADPH + 3 H(+) (RHEA:12396)
